Earm1990_CalciumDynamics_Cardiac (BioModels MODEL1006230070)

Publication: PMID 1972993

This a model from the article:
A model of the single atrial cell: relation between calcium current and calcium release.
Earm YE, Noble D. Proc R Soc Lond B Biol Sci 1990 May 22;240(1297):83-96 1972993 ,
Abstract:
The hypothesis that calcium release from the sarcoplasmic reticulum in cardiac muscle is induced by rises in free cytosolic calcium (Fabiato 1983, Am. J. Physiol 245) allows the possibility that the release could be at least partly regenerative. There would then be a non-linear relation between calcium current and calcium release. We have investigated this possibility in a single-cell version of the rabbit-atrial model developed by Hilgemann & Noble (1987, Proc. R. Soc. Lond. B 230). The model predicts different voltage ranges of activation for calcium-dependent processes (like the sodium-calcium exchange current, contraction or Fura-2 signals) and the calcium current, in agreement with the experimental results obtained by Earm et al. (1990, Proc. R. Soc. Lond. B 240) on exchange current tails, Cannell et al. (1987, Science, Wash. 238) by using Fura-2 signals, and Fedida et al. (1987, J. Physiol., Lond. 385) and Talo et al. (1988, Biology of isolated adult cardiac myocytes) by using contraction. However, when the Fura-2 concentration is sufficiently high (greater than 200 microM) the activation ranges become very similar as the buffering properties of Fura-2 are sufficient to remove the regenerative effect. It is therefore important to allow for the buffering properties of calcium indicators when investigating the correlation between calcium current and calcium release.
This model was taken from the CellML repository and automatically converted to SBML.
The original model was: Earm YE, Noble D. (1990) - version=1.0
The original CellML model was created by:
Penny Noble
The University of Oxford


Rules and equations
- d(V_membrane)/dt = (-1) / C_m * (i_Stim + i_b_K + i_K1 + i_to + i_b_Na + i_b_Ca + i_NaK + i_NaCa + i_Na + i_Ca_L)
- d(m)/dt = alpha_m * (1 - m) - beta_m * m
- d(h)/dt = alpha_h * (1 - h) - beta_h * h
- d(r)/dt = 333 * (1 / (1 + exp((-(V_transient_outward_current_r_gate + 4)) / 5)) - r)
- d(s)/dt = alpha_s * (1 - s) - beta_s * s
- d(d)/dt = alpha_d * (1 - d) - beta_d * d
- d(f_Ca)/dt = (120 * (1 - f_Ca) * CaChoff + (1 - f_Ca) * (1 - CaChoff)) * beta_f_Ca - alpha_f_Ca * f_Ca
- d(ActFrac)/dt = PrecFrac * ActRate - ActFrac * InactRate
- d(ProdFrac)/dt = ActFrac * InactRate - ProdFracRate * ProdFrac
- d(Na_i)/dt = (-1) / (1 * V_i * F) * (i_Na + i_b_Na + 3 * i_NaK + 3 * i_NaCa + i_Ca_L_Na)
- d(K_i)/dt = (-1) / (1 * V_i * F) * (i_K1 + i_Ca_L_K + i_to + i_b_K - 2 * i_NaK)
- d(Ca_i_intracellular_calcium_concentration)/dt = (-1) / (2 * 1 * V_i * F) * (i_Ca_L_Ca + i_b_Ca - 2 * i_NaCa) + i_rel * V_rel_ratio / V_i_ratio - Ca_Calmod - Ca_Trop - i_up
- d(Ca_up)/dt = V_i_ratio / V_up_ratio * i_up - i_trans
- d(Ca_rel)/dt = V_up_ratio / V_rel_ratio * i_trans - i_rel
- d(Ca_Calmod)/dt = alpha_Calmod * Ca_i_intracellular_calcium_concentration * (Calmod - Ca_Calmod) - beta_Calmod * Ca_Calmod
- d(Ca_Trop)/dt = alpha_Trop * Ca_i_intracellular_calcium_concentration * (Trop - Ca_Trop) - beta_Trop * Ca_Trop
- RTONF = R * T / F
- i_Stim = {stim_amplitude if time >= stim_start and time <= stim_end and time - stim_start - floor((time - stim_start) / stim_period) * stim_period <= stim_duration; otherwise 0}
- E_mh = RTONF * ln((Na_o + 0.12 * K_c) / (Na_i + 0.12 * K_i))
- i_Na = g_Na * m^3 * h * (V_membrane - E_mh)
- E0_m = V_fast_sodium_current_m_gate + 41
- alpha_m = {2000 if abs(E0_m) < delta_m; otherwise 200 * E0_m / (1 - exp((-0.1) * E0_m))}
- beta_m = 8000 * exp((-0.056) * (V_fast_sodium_current_m_gate + 66))
- alpha_h = 20 * exp((-0.125) * (V_fast_sodium_current_h_gate + 75))
- beta_h = 2000 / (1 + 320 * exp((-0.1) * (V_fast_sodium_current_h_gate + 75)))
- E_K = RTONF * ln(K_c / K_i)
- i_to = g_to * (g_to_s + s * (1 - g_to_s)) * r * (V_membrane - E_K)
- alpha_s = 0.033 * exp((-V_transient_outward_current_s_gate) / 17)
- beta_s = 33 / (1 + exp((-0.125) * (V_transient_outward_current_s_gate + 10)))
- i_NaK = i_NaK_max * K_c / (K_mK + K_c) * Na_i / (K_mNa + Na_i)
- E_Na = RTONF * ln(Na_o / Na_i)
- i_b_Na = g_b_Na * (V_membrane - E_Na)
- E_Ca = 0.5 * RTONF * ln(Ca_o / Ca_i_intracellular_calcium_concentration)
- i_b_Ca = g_b_Ca * (V_membrane - E_Ca)
- i_NaCa = k_NaCa * (exp(gamma * (n_NaCa - 2) * V_membrane / RTONF) * Na_i^n_NaCa * Ca_o - exp((gamma - 1) * (n_NaCa - 2) * V_membrane / RTONF) * Na_o^n_NaCa * Ca_i_intracellular_calcium_concentration) / ((1 + d_NaCa * (Ca_i_intracellular_calcium_concentration * Na_o^n_NaCa + Ca_o * Na_i^n_NaCa)) * (1 + Ca_i_intracellular_calcium_concentration / 0.0069))
- i_b_K = g_b_K * (V_membrane - E_K)
- i_K1 = g_K1 * K_c / (K_c + K_m_K1) * (V_membrane - E_K) / (1 + exp((V_membrane - E_K - 10) * 2 / RTONF))
- i_Ca_L = i_Ca_L_Ca + i_Ca_L_K + i_Ca_L_Na
- i_Ca_L_Ca = 4 * P_Ca_L * d * CaChon * (V_membrane - 50) / RTONF / (1 - exp((-(V_membrane - 50)) * 2 / RTONF)) * (Ca_i_intracellular_calcium_concentration * exp(100 / RTONF) - Ca_o * exp((-(V_membrane - 50)) * 2 / RTONF))
- i_Ca_L_K = 0.002 * P_Ca_L * d * CaChon * (V_membrane - 50) / RTONF / (1 - exp((-(V_membrane - 50)) / RTONF)) * (K_i * exp(50 / RTONF) - K_c * exp((-(V_membrane - 50)) / RTONF))
- i_Ca_L_Na = 0.01 * P_Ca_L * d * CaChon * (V_membrane - 50) / RTONF / (1 - exp((-(V_membrane - 50)) / RTONF)) * (Na_i * exp(50 / RTONF) - Na_o * exp((-(V_membrane - 50)) / RTONF))
- E0_d = V_L_type_calcium_current_d_gate + 19
- alpha_d = {120 if abs(E0_d) < 0.0001; otherwise 30 * E0_d / (1 - exp((-E0_d) / 4))}
- beta_d = {120 if abs(E0_d) < 0.0001; otherwise 12 * E0_d / (exp(E0_d / 10) - 1)}
- E0_f = V_L_type_calcium_current_f_Ca_gate + 34
- alpha_f_Ca = {25 if abs(E0_f) < 0.0001; otherwise 6.25 * E0_f / (exp(E0_f / 4) - 1)}
- beta_f_Ca = 12 / (1 + exp((-E0_f) / 4))
- CaChoff = Ca_i_L_type_calcium_current_f_Ca_gate / (0.001 + Ca_i_L_type_calcium_current_f_Ca_gate)
- CaChon = (1 - f_Ca) * (1 - CaChoff)
- K_1 = K_cyca * K_xcs / K_srca
- K_2 = Ca_i_intracellular_calcium_concentration + Ca_up * K_1 + K_cyca * K_xcs + K_cyca
- i_up = Ca_i_intracellular_calcium_concentration / K_2 * alpha_up - Ca_up * K_1 / K_2 * beta_up
- PrecFrac = 1 - ActFrac - ProdFrac
- VoltDep = exp(0.08 * (V_membrane - 40))
- RegBindSite = (Ca_i_intracellular_calcium_concentration / (Ca_i_intracellular_calcium_concentration + 0.0005))^2
- ActRate = 600 * VoltDep + 500 * RegBindSite
- InactRate = 60 + 500 * RegBindSite
- i_rel = ((ActFrac / (ActFrac + 0.25))^2 * K_m_rel + K_leak_rate) * Ca_rel
- i_trans = (Ca_up - Ca_rel) * alpha_tr
- V_Cell = 3.14159 * radius^2 * length
- V_i_ratio = 1 - V_e_ratio - V_up_ratio - V_rel_ratio
- V_i = V_Cell * V_i_ratio

Parameters
V_membrane (V) = -91.6; R = 8314.47; T = 310; F = 96485.3; C_m = 4e-05; stim_start = 0.1; stim_end = 100000; stim_period = 1; stim_duration = 0.002; stim_amplitude = -1.3; g_Na = 0.5; m = 0.076
V_fast_sodium_current_m_gate (V); time_fast_sodium_current_m_gate (time); delta_m = 1e-05; h = 0.015; V_fast_sodium_current_h_gate (V); time_fast_sodium_current_h_gate (time); g_to = 0.01; g_to_s = 0; r = 0; V_transient_outward_current_r_gate (V); time_transient_outward_current_r_gate (time); s = 1
V_transient_outward_current_s_gate (V); time_transient_outward_current_s_gate (time); i_NaK_max = 0.14; K_mK = 1; K_mNa = 40; g_b_Na = 0.00012; g_b_Ca = 5e-05; k_NaCa = 0.0001; n_NaCa = 3; d_NaCa = 0.0001; gamma = 0.5; g_b_K = 0.0017
g_K1 = 0.017; K_m_K1 = 10; P_Ca_L = 0.05; d = 0.0011; V_L_type_calcium_current_d_gate (V); time_L_type_calcium_current_d_gate (time); f_Ca = 0.785; V_L_type_calcium_current_f_Ca_gate (V); time_L_type_calcium_current_f_Ca_gate (time); Ca_i_L_type_calcium_current_f_Ca_gate (Ca_i); K_cyca = 0.0003; K_xcs = 0.4
K_srca = 0.5; alpha_up = 3; beta_up = 0.23; K_leak_rate = 0; K_m_rel = 250; ActFrac = 0; ProdFrac = 0; ProdFracRate = 1; alpha_tr = 50; Na_o = 140; Na_i = 6.48; Ca_o = 2
K_c = 4; K_i = 140; Ca_i_intracellular_calcium_concentration (Ca_i) = 1e-05; Ca_up = 0.3; Ca_rel = 0.3; Ca_Calmod = 0.0005; Ca_Trop = 0.0015; Calmod = 0.02; Trop = 0.15; alpha_Calmod = 100000; beta_Calmod = 50; alpha_Trop = 100000
beta_Trop = 200; radius = 0.01; length = 0.08; V_rel_ratio = 0.1; V_e_ratio = 0.4; V_up_ratio = 0.01